Reaction: diphosphate + Tiazofurin adenine dinucleotide = Tiazofurin monophosphate + ATP
Not balanced or not checked.
Compounds:
- diphosphate (MNXM11; chebi:33019), HO7P2, charge -3, SMILES [H]OP(=O)([O-])OP(=O)([O-])[O-]
- Tiazofurin adenine dinucleotide (MNXM169241; sabiorkM:26388), C19H25N7O14P2S, charge 0, SMILES N=C(O)C1=CSC([C@@H]2O[C@H](COP(=O)(O)OP(=O)(O)OC[C@H]3O[C@@H](N4C=NC5=C(N)N=CN=C54)[C@H](O)[C@@H]3O)[C@@H](O)[C@H]2O)=N1
- Tiazofurin monophosphate (MNXM169242; sabiorkM:26389)
- ATP (MNXM3; chebi:30616), C10H12N5O13P3, charge -4, SMILES NC1=NC=NC2=C1N=CN2[C@@H]1O[C@H](COP(=O)([O-])OP(=O)([O-])OP(=O)([O-])[O-])[C@@H](O)[C@H]1O

The same reaction in each source database:
- SABIO-RK: ATP + Tiazofurin monophosphate = Diphosphate + Tiazofurin adenine dinucleotide

Names: nicotinamide-nucleotide adenylyltransferase
EC numbers: 2.7.7.1 (nicotinamide-nucleotide adenylyltransferase)
Source identifiers: SABIO-RK 11317
MetaNetX MNXR130409
